Enzyme: Clk2
Organism: Mus musculus
Source: iPTMnet
Note: the organism is that of the substrates

Substrates (phosphorylation sites) (1):
- Clk2 (CDC-like kinase 2): S141 (UniProt); S98 (UniProt); Y99 (UniProt); PMID 21183079, 20074525
